Pathway figure: Evolving biology and treatment of prostate cancer
Paper: The evolving biology and treatment of prostate cancer. Russel S. Taichman, et al. J Clin Invest. 2007 Sep 4;117(9):2351-2361. PMC1952634, F4
Possible Homo sapiens genes, matched automatically to the figure's text: SHBG, GRB2, PTEN, AR

Caption: (i) Amplification. Prostate cancer cells develop the ability to utilize low levels of androgen for survival by increased sensitivity of the AR to testosterone (T), by increased local conversion of testosterone to DHT by 5α-reductase, and by increased numbers of ARs. Once DHT binds to AR, the receptor dimerizes and phosphorylates and is transported to the nucleus, where it binds to androgen-responsive elements of genes. This process is modulated by cofactors that act as coactivators and corepressors and results in increased cell proliferation and survival. (ii) Promiscuous pathway. Nonandrogenic steroid molecules normally present in the circulation, as well as antiandrogens, bind and activate the AR. (iii) Outlaw pathway. AR is activated by phosphorylation by nonhormone growth factors through their tyrosine kinase receptors. (iv) Bypass pathway. Prostate cancer cells develop the ability to survive independent of AR. The best-known bypass pathway occurs through upregulation of the molecule Bcl-2 by androgen-independent prostate cancer cells, which protects them from apoptosis. (v) Stem cell regeneration. Prostate cancer stem cells, which are not dependent on the AR for survival, continually resupply the tumor cell population. SHBG, sex hormone–binding globulin; HSP, heat shock protein; GFR, growth factor receptor; P, phosphate group; PTEN, phosphatase and tensin homolog; Grb2, growth factor receptor–bound protein–2; SOS, son of sevenless. Figure modified from Clinical Cancer Research ().
